MNXR97799: D-serine transport via diffusion (extracellular to periplasm)

Reaction: D-serine (MNXM694) [side 1] = D-serine (MNXM694) [side 2]
Mass and charge balanced. Transport between compartments.
Compounds:
- D-serine (MNXM694; chebi:35247), C3H7NO3, charge 0, SMILES [NH3+][C@H](CO)C(=O)[O-]

The same reaction in each source database:
- BiGG DSERtex (D-serine transport via diffusion (extracellular to periplasm)): D-Serine [periplasm] = D-Serine [extracellular]
- BiGG EX_ser__D_e (D-Serine exchange): D-Serine [model boundary] = D-Serine [extracellular]
- BiGG HMR_9191 (HMR 9191): D-Serine [cytosol] = D-Serine [extracellular]
- MetaCyc TRANS-RXN0-495: D-serine [outside] => D-serine [inside]
- Rhea 29455: D-serine(in) = D-serine(out)
- ModelSEED rxn08373 (D-serine transport via diffusion (extracellular to periplasm); D-serine transport via diffusion; DSERtex; EX_ser_D_e; TRANS-RXN0-495.cp; transport of d-serine (passive)): D-Serine [inside] = D-Serine [outside]
- ModelSEED rxn10965 (EX_ser_D_e; D-serine transport via diffusion; TRANS-RXN0-495.cp; TRANS-RXNIM-5731; transport of d-serine (passive)): D-Serine [outside] = D-Serine [inside]
- ModelSEED rxn29226 (TRANS-RXN0-495.cp; D-serine transport via diffusion; EX_ser_D_e; transport of d-serine (passive)): D-Serine [inside] = D-Serine [outside]
- VMH HMR_9191: D-serine [extracellular] => D-serine [cytosol]
- VMH SER_Dtex: D-serine [extracellular] => D-serine [periplasm]
